One subsystem of iLB1027_lipid, a genome-scale metabolic model of Phaeodactylum tricornutum CCAP 1055/1: 6 reactions and 6 genes.

reaction | equation | compartment | EC | gene rule | PMID
Argininosuccinate synthase | L-Aspartate + ATP + L-Citrulline → AMP + N(omega)-(L-Arginino)succinate + H+ + Diphosphate | cytosol | 6.3.4.5 | PHATRDRAFT_21116 | -
Argininosuccinate lyase | N(omega)-(L-Arginino)succinate → L-Arginine + Fumarate | cytosol | 4.3.2.1 | PHATRDRAFT_34526 | -
Arginase | L-Arginine + H2O → Ornithine + Urea | cytosol | 3.5.3.1 | PHATRDRAFT_38509 | -
Carbamoyl phosphate synthase (ammonia) | 2 ATP + CO2 + H2O + Ammonium → 2 ADP + Carbamoyl phosphate + 3 H+ + Phosphate | mitochondria | 6.3.4.16 | PHATRDRAFT_24195 | -
Ornithine carbamoyltransferase, irreversible | Carbamoyl phosphate + Ornithine ⇌ L-Citrulline + H+ + Phosphate | mitochondria | 2.1.3.3 | PHATRDRAFT_30514 | -
Carbamoyl-phosphate synthase (glutamine-hydrolysing) | 2 ATP + L-Glutamine + H2O + Bicarbonate → 2 ADP + Carbamoyl phosphate + L-Glutamate + 2 H+ + Phosphate | cytosol | 6.3.5.5 | CPS-II | -

Genes: PHATRDRAFT_30514, PHATRDRAFT_21116, PHATRDRAFT_34526, PHATRDRAFT_38509, PHATRDRAFT_24195, CPS-II

Subsystem: Urea cycle